Type: protein
Organism: Homo sapiens

Curated causal relations that act on it:
- phenformin (chemical) down-regulates the activity of [this protein] by chemical inhibition.
  Evidence (PMID 20188727; Homo sapiens, pancreatic beta cell, smooth muscle): Phenformin has a direct inhibitory effect on the ATP-sensitive potassium channel  Phenformin but not metformin inhibits a number of variants of K(ATP) including the cloned equivalents of currents present in vascular and non-vascular smooth muscle (Kir6.1/SUR2B and Kir6.2/SUR2B) and pancreatic beta-cells (Kir6.2/SUR1).

Regulated entity: KCNJ8
Identifier: Q15842
Protein name: ATP-sensitive inward rectifier potassium channel 8